Proposed model of the molecular pathway through which Lipin-1 mediates the acquisition of beige/BAT-like characteristics of white adipose tissue (WAT)
Lipin-1 Drives Browning of White Adipocytes via Promotion of Brown Phenotype Markers. Siti Sarah Hamzah, et al. Biomedicines. 2025 Sep;13(9). PMC12467201, F7

Proposed model of the molecular pathway through which Lipin-1 mediates the acquisition of beige/BAT-like characteristics of white adipose tissue (WAT). Arrows indicate molecular interactions between the pathway components

Automatic matches of the figure's words to Homo sapiens gene names (unchecked): SIRT1, SRSF10, PRDM16, CIDEA
Automatic matches of the figure's words to Mus musculus gene names (unchecked): Sirt1, Srsf10, Prdm16, Cidea
